Organism: Homo sapiens
Source: UniProt family, family

Members (4):
- DNAI1, DNAI2, DYNC1I1, DYNC1I2

Category: Dynein intermediate chain